Pathway: N-acetylmuramate degradation
Organism: Histophilus somni (strain 2336) (Haemophilus somnus)

Class: Amino-sugar metabolism

Member: N-acetylmuramic acid 6-phosphate etherase, gene murQ (HSM_0206), UniProt B0UW11, EC 4.2.1.126
  N-acetyl-D-muramate 6-phosphate + H2O = N-acetyl-D-glucosamine 6-phosphate + (R)-lactate [RHEA:26410]
  Evidence for the pathway: by sequence model
